npas2 (ZFIN:ZDB-GENE-030408-3)
GO-CAM causal activity model. Organism: Danio rerio.

Annotated activities:
- npas2 acts causally upstream of or within photoperiodism [expression pattern: PMID 12354100]
- npas2 acts causally upstream of or within response to light stimulus [genetic interaction: PMID 15657039]
- npas2 acts causally upstream of or within circadian rhythm [genetic interaction: PMID 15657039]
Other statements:
- npas2 (contributes to double-stranded DNA binding) [direct assay: PMID 12354100]
- npas2 (part of transcription regulator complex) [physical interaction: PMID 12354100]